Terpenoid biosynthesis in Streptomyces viridochromogenes (strain DSM 40736 / JCM 4977 / BCRC 1201 / Tue 494)

Class: Secondary metabolite biosynthesis

Member: (-)-alpha-amorphene synthase ((2E,6E)-farnesyl diphosphate cyclizing), gene SSQG_00965, UniProt D9XDR8, EC 4.2.3.162
  (2E,6E)-farnesyl diphosphate = (-)-alpha-amorphene + diphosphate [RHEA:53640] PMID:23307484, PMID:27666571, PMID:27829890
  Cofactors: Mg(2+)
  Evidence for the pathway: curator inference (PMID:27829890)
Member: 7-epi-alpha-eudesmol synthase ((2E,6E)-farnesyl diphosphate cyclizing), gene SSQG_07226, UniProt D9XD61, EC 4.2.3.169
  (2E,6E)-farnesyl diphosphate + H2O = 7-epi-alpha-eudesmol + diphosphate [RHEA:54044] PMID:23307484, PMID:27829890
  Cofactors: Mg(2+)
  Function: Catalyzes the conversion of (2E,6E)-farnesyl diphosphate (FPP) to yield the bicyclic sesquiterpenol 7-epi-alpha-eudesmol via a 1,10-cyclization, which requires the abstraction of the pyrophosphate from FPP to yield the (E,E)-germacradienyl cation (PubMed:23307484, PubMed:27829890). The only accepted substrate is (2E,6E)-farnesyl diphosphate (FPP) (PubMed:27829890).
  Evidence for the pathway: curator inference (PMID:27829890)
